Tetrapyrrole Biosynthetic Pathways of Various Eukaryotes.Distribution of different types of the tetrapyrrole biosynthetic pathway (B) among chromalveolates (A)
Tetrapyrrole Synthesis of Photosynthetic Chromerids Is Likely Homologous to the Unusual Pathway of Apicomplexan Parasites. Luděk Kořený, et al. Plant Cell. 2011 Sep;23(9):3454-3462. PMC3203424, F3

Tetrapyrrole Biosynthetic Pathways of Various Eukaryotes.Distribution of different types of the tetrapyrrole biosynthetic pathway (B) among chromalveolates (A). (1) Canonical C4 pathway of heterotrophic eukaryotes; localization differs between animal cells () and yeast (). (2) Canonical C5 pathway that is shared by most of the photosynthetic eukaryotes. (3) Tetrapyrrole pathway of C. velia with putative localizations based on in silico predictions using SignalP and TargetP, respectively (). (4) Heme biosynthesis of Apicomplexa; localization differs between P. falciparum and Toxoplasma gondii (; , , , ; ; ; ). Numbers of the individual steps of the synthesis represent the enzymes: 1, ALAS; 1a, GTR; 1b, GSA-AT; 2, ALAD; 3, PBGD; 4, UROS; 5, UROD; 6, CPOX; 7, PPOX; 8, FeCH. The abbreviations of the enzyme names are explained in the text. The colors of the enzymatic steps stand for the origin of the genes, which are inferred from the phylogenetic trees (see Supplemental Figure 1 online). *Only incomplete information is available: Schizochytrium possesses ALAS, Perkinsus uses the C4 pathway as well as ALAD and UROD of the same origin as in primary heterotrophs. From Oxyrrhis marina, the sequence of the gene encoding PBGD shows a relation to the phototrophic PBGDs.

Possible Homo sapiens genes, matched automatically to the figure's text: C5
